Kinetic measurements of one enzymatic reaction
Trimeresurus albolabris: Serine endopeptidases (EC 3.4.21), P0DJF4. Source: Isolation and characterization of the thrombin-like enzyme from Cryptelytrops albolabris (white-lipped tree viper) venom (PMID 21983189).
  - forward direction; tissue venom; kcat/Km(Benzoyl-Phe-Val-Arg-p-nitroanilide) 1.142e+04 M^-1 s^-1, kcat 1.44 s^-1, Km(Benzoyl-Phe-Val-Arg-p-nitroanilide) 0.00013 M

Reaction: H2O + Benzoyl-Phe-Val-Arg-p-nitroanilide <-> 4-Nitroaniline + Benzoyl-Phe-Val-Arg (SABIO-RK)